protolichesterinic acid
Homo sapiens, Comparative Toxicogenomics Database, MeSH C095781

Protolichesterinic acid results in decreased expression of protein:
- BCL2, HSPA1A, NOS2 (PMID 22063921)

Protolichesterinic acid results in increased expression of protein:
- BAX, TNFSF10 (PMID 22063921)

Protolichesterinic acid results in increased activity of protein:
- CASP3 (PMID 22063921)
